Candidate Homo sapiens genes, from OCR of the figure and alias matching: CRP, CD4, MPO

Caption: An overview pathway showing myeloperoxidase (MPO) and its associated role during the pathogenesis linking lipid peroxidation and endothelial dysfunction. Briefly, the human immunodeficiency virus infects cluster differentiation 4 positive (CD4+) T-lymphocytes, causing them to undergo pyroptosis. During pyroptosis, dying CD4+ T-cells and tissue-resident macrophages release pro-inflammatory cytokines including interleukin (IL)-6, IL-8, IL-1β, and tumor necrosis factor-alpha (TNF-α). These cytokines act in a paracrine manner to activate circulating monocytes and neutrophils. In neutrophils, cytokine signaling triggers degranulation and MPO release, while in monocytes, it promotes differentiation into macrophages and enhances oxidative burst activity. In addition, these inflammatory cytokines activate chloride channels in endothelial cells and other tissues. Activated monocytes and neutrophils release MPO and more cytokines, which sensitize hepatocytes to generate and release acute-phase proteins such as C-reactive protein (CRP) and serum amyloid A (SAA) in conjunction with reactive oxygen species (ROS) and low-density lipoprotein cholesterol (LDL-C). Circulating chloride ions reacts with ROS such as hydrogen peroxide (H2O2), catalyzed by MPO, to form hypochlorous acid (HOCl) through several steps, which generate aldehyde intermediates including 4-hydroxy-2-nonenal (HNE), oxysterols, and malondialdehyde (MDA). This illustrates the pro-oxidant role of MPO, contributing to oxidative stress, lipid peroxidation, and endothelial dysfunction. HOCl-mediated oxidation of LDL-C produces oxidized LDL-C (oxLDL-C), promoting monocyte and macrophage infiltration into the endothelium, foam cell formation, and subsequent endothelial injury. MPO also has context-dependent antioxidant functions, neutralizing pathogens during acute immune responses, but chronic overactivation shifts its activity towards tissue-damaging oxidation. In response, the immune system expresses monocytes and macrophages to eliminate oxLDL-C (oxLDL-C). Unfortunately, these immune cells are converted into atherosclerotic foam cells during this process, which contributes to endothelial dysfunction (Created using Microsoft PowerPoint, 2021)
Paper: Sustained Activation of Myeloperoxidase Is Associated with Oxidative Stress and Inflammation in People Living with the Human Immunodeficiency Virus at Risk of Cardiovascular Disease. Haskly Mokoena, et al. Int J Mol Sci. 2025 Nov;26(21). PMC12610769, F1
Pathway figure: An overview pathway showing myeloperoxidase (MPO) and its associated role during the pathogenesis linking lipid peroxidation and endothelial dysfunction
